Basement membrane
Organism: Homo sapiens
Source: UniProt keyword, keyword

Members (43):
1. ANXA2, ANXA2P2, COL17A1, COL18A1, COL28A1, COL4A1, COL4A2, COL4A3, COL4A4, COL4A5, COL4A6, COL7A1, COL8A1, COL8A2, EFEMP2, EGFL6, FREM1, HMCN1, HSPG2, LAD1, LAMA1, LAMA2, LAMA3, LAMA4, LAMA5, LAMB1, LAMB2, LAMB3, LAMB4, LAMC1, LAMC2, LAMC3, LOXL2, NID1, NID2, NTN4, PXDN, SMOC1, SMOC2, SPARC, TINAG, VWA1, VWC2